Target: PRUNE2
Organism: Homo sapiens
Identifier: Q8WUY3
Protein name: Protein prune homolog 2

Regulation collected from pathway and interaction resources:
- E2F4 (Transcription factor E2F4) regulates transcription of PRUNE2 [HTRIdb; PMID 17531812]
- EGR1 (Early growth response protein 1) regulates transcription of PRUNE2 [JASPAR, PAZAR, DoRothEA confidence C; PMID 20690147]
- FOXP3 (Forkhead box protein P3) regulates transcription of PRUNE2 [HTRIdb; PMID 20554955]
- Binding partners, no direction known: EWSR1 [HPRD, SPIKE; PMID 16189514, 17145710]; RCN3 [HPRD, SPIKE; PMID 16189514, 17145710]

Intercellular roles and location: intracellular, transmembrane